CAMK2A (Homo sapiens): relations recorded in INOH
Pathway Commons derived these pairs by rule from the database's reactions. Any PMIDs belong to those reactions, and may not test the pair. Where INOH names a whole class, such as kinases, every member is listed, tested or not.

CAMK2A changes the state of AKT1 [PMID 13678960, 15996891, 16303314]; AKT2 [PMID 13678960, 15996891, 16303314]; AKT3 [PMID 13678960, 15996891, 16303314].
CAMK2A controls phosphorylation of AKT1 [PMID 15996891, 16303314]; AKT2 [PMID 15996891, 16303314]; AKT3 [PMID 15996891, 16303314].